HOXC11: innate immunity interactions
Curated in InnateDB. Organism: Homo sapiens.

- HOXC11 interacts with ELAVL1 (physical association; HOXC11 rna). anti bait coimmunoprecipitation, epithelial cell, cervical cancer cell line, PMID 19322201